enoyl-[acyl-carrier-protein] reductase(NAD) (Enoyl-[acyl-carrier-protein] reductase [NADH], fabI, UniProt P0AEK4)

Organism: Escherichia coli K-12
EC: 1.3.1.9
Copies in the complex: 4

Function
Involved in enoyl-[acyl-carrier-protein] reductase (NADH) activity. Acyl-[acyl-carrier-protein] + NAD(+) = trans- 2,3-dehydroacyl-[acyl-carrier-protein] + NADH.

Reactions catalysed
trans-Δ3-cis-Δ5-dodecenoyl-[acp] + Hydrogen Ion + NADH => cis-Δ5-dodecenoyl-[acp]  + NAD
 trans-Δ3-cis-Δ7-tetradecenoyl-[acp] + Hydrogen Ion + NADH => NAD + cis-Δ7-tetradecenoyl-[acp] 
trans-Δ3-cis-Δ9-hexadecenoyl-[acp] + Hydrogen Ion + NADH => NAD + a palmitoleoyl-[acp] 
cis-vaccen-2-enoyl-[acp]  + Hydrogen Ion + NADH => NAD +  a cis-vaccenoyl-[acp]
 trans-2-enoyl-[acyl-carrier protein] + Hydrogen Ion + NADH => NAD + 2,3,4-saturated fatty acyl-[acp] 
crotonyl-[acp]  + Hydrogen Ion + NADH => NAD + butyryl-[acp] 
trans hex-2-enoyl-[acp] + Hydrogen Ion + NADH => NAD + hexanoyl-[acyl-carrier-protein] 
 trans oct-2-enoyl-[acp]  + Hydrogen Ion + NADH => NAD + Octanoyl-[acyl-carrier protein] 
a trans-Δ2-decenoyl-[acp]  + Hydrogen Ion + NADH => NAD + decanoyl-[acp] 
trans dodec-2-enoyl-[acp] + Hydrogen Ion + NADH => NAD + dodecanoyl-[acp] 
 trans tetradec-2-enoyl-[acp] + Hydrogen Ion + NADH => NAD +  myristoyl-[acp]
Hydrogen Ion + NADH +  trans hexadecenoyl-[acp] => NAD + palmitoyl-[acp]